nonylphenol
Gobius niger, Comparative Toxicogenomics Database, MeSH C025256

Nonylphenol results in increased expression of mRNA:
- ESR1, HSP70 (PMID 19456386)

Nonylphenol results in decreased expression of mRNA:
- CYP1A1 (PMID 15597882)

Interactions in context:
- [nonylphenol co-treated with Tamoxifen] results in increased expression of ESR1 mRNA (PMID 19456386)
